Folate metabolism in erythrocytic stages of Plasmodium parasites
Safety and benefits of interventions to increase folate status in malaria‐endemic areas. Hans Verhoef, et al. Br J Haematol. 2017 Jun;177(6):905-918. PMC5485039, F3

Folate metabolism in erythrocytic stages of Plasmodium parasites. Methyl donors and methyl receptors are indicated by thick and thin lines, respectively. In the endogenous pathway, Plasmodium can synthesize dihydrofolate and tetrahydrofolate de novo from dihydropteroate, pABA and glutamate moieties. Antifolate drugs (e.g. sulfadoxine, pyrimethamine) act by competitive binding to enzymes involved in this synthetic pathway. Thus DHPS is competitively inhibited by sulfadoxine and dapsone, whereas DHFR is competitively inhibited by pyrimethamine, proguanil and trimethoprim (red arrows). This antifolate activity results in inhibition of folate synthesis and, ultimately, reduced synthesis of thymidylate and parasite DNA. Ingested folic acid enters the circulation when ingested in high doses (dashed blue line). The parasite can access circulating folic acid and convert it through DHFR to dihydrofolate and tetrahydrofolate. By utilising the exogenous folic acid as a source of folates, the parasite can bypass the inhibition of the endogenous pathway and thus antagonise the activity of antifolate drugs. In theory, 5‐methyl‐THF is a methyl donor in the methionine cycle (lower cycle, with metabolites in green), resulting in the production of tetrahydrofolate and methionine (blue dotted lines). Recent evidence from an in vitro study suggests, however, that this pathway is not effectively utilised in Plasmodium, either because 5‐methyl‐THF monoglutamate from the erythrocytic pool cannot cross the membranes of the parasitophorous vacuole and the parasite (blue dotted line, with question mark) or because the parasite does not need methionine, because it derives this amino acid precursor of S‐adenosylmethionine from haemoglobin degradation or human plasma (Nduati et al, ). This evidence suggests that oral 5‐methyl‐THF may act as a source of folates in humans without antagonising the in vitro activity of antifolate drugs against P. falciparum (Nduati et al, ; Nzila et al, ). DHF: dihydrofolate; DHFR: dihydrofolate reductase; DHPS: dihydropteroate synthase; dTMP: deoxythymidine monophosphate; dUMP: deoxyuridine monophosphate (a deoxynucleotide); pABA: para‐aminobenzoic acid: SAM: S‐adenosyl methionine; THF: tetrahydrofolate.
